Polychlorinated Biphenyls
Canis lupus familiaris, Comparative Toxicogenomics Database, MeSH D011078

Polychlorinated Biphenyls results in increased expression of mRNA:
- IFNG, IL10, IL2, MT1, MT2, TGFB1, TNF (PMID 17396211)

Polychlorinated Biphenyls results in decreased expression of mRNA:
- FABP1, HP, IL2, IL6, TGFB1 (PMID 17396211)

Effects on cell and tissue processes:
- Polychlorinated Biphenyls affects acetylcholine biosynthetic process, in Brain (PMID 31195005)
- [Polychlorinated Biphenyls affects acetylcholine biosynthetic process] which results in decreased abundance of Acetylcholine, in Brain (PMID 31195005)
- Polychlorinated Biphenyls affects ADP biosynthetic process, in Brain (PMID 31195005)
- [Polychlorinated Biphenyls affects ADP biosynthetic process] which results in decreased abundance of Adenosine Diphosphate, in Brain (PMID 31195005)
- Polychlorinated Biphenyls affects amino-acid betaine biosynthetic process, in Brain (PMID 31195005)
- [Polychlorinated Biphenyls affects amino-acid betaine biosynthetic process] which results in decreased abundance of Betaine, in Brain (PMID 31195005)
- Polychlorinated Biphenyls affects asparagine biosynthetic process, in Brain (PMID 31195005)
- [Polychlorinated Biphenyls affects asparagine biosynthetic process] which results in decreased abundance of Asparagine, in Brain (PMID 31195005)
- [Polychlorinated Biphenyls co-treated with Phenobarbital] affects asparagine biosynthetic process, in Brain (PMID 31195005)
- [[Polychlorinated Biphenyls co-treated with Phenobarbital] affects asparagine biosynthetic process] which results in decreased abundance of Asparagine, in Brain (PMID 31195005)
- Polychlorinated Biphenyls results in decreased ATP biosynthetic process, in Brain (PMID 31195005)
- Polychlorinated Biphenyls affects citrulline biosynthetic process, in Brain (PMID 31195005)
- [Polychlorinated Biphenyls affects citrulline biosynthetic process] which results in decreased abundance of Citrulline, in Brain (PMID 31195005)
- [Polychlorinated Biphenyls co-treated with Phenobarbital] affects citrulline biosynthetic process, in Brain (PMID 31195005)
- [[Polychlorinated Biphenyls co-treated with Phenobarbital] affects citrulline biosynthetic process] which results in decreased abundance of Citrulline, in Brain (PMID 31195005)
- Polychlorinated Biphenyls affects cytidine biosynthetic process, in Brain (PMID 31195005)
- [Polychlorinated Biphenyls affects cytidine biosynthetic process] which results in decreased abundance of Cytidine, in Brain (PMID 31195005)
- Polychlorinated Biphenyls affects glutathione biosynthetic process, in Brain (PMID 31195005)
- [Polychlorinated Biphenyls affects glutathione biosynthetic process] which results in decreased abundance of Glutathione, in Brain (PMID 31195005)
- Polychlorinated Biphenyls affects GTP biosynthetic process, in Brain (PMID 31195005)
- [Polychlorinated Biphenyls affects GTP biosynthetic process] which results in decreased abundance of Guanosine Triphosphate, in Brain (PMID 31195005)
- Polychlorinated Biphenyls affects histamine biosynthetic process, in Brain (PMID 31195005)
- [Polychlorinated Biphenyls affects histamine biosynthetic process] which results in decreased abundance of Histamine, in Brain (PMID 31195005)
- [Polychlorinated Biphenyls co-treated with Phenobarbital] affects isoleucine biosynthetic process, in Brain (PMID 31195005)
- [[Polychlorinated Biphenyls co-treated with Phenobarbital] affects isoleucine biosynthetic process] which results in increased abundance of Isoleucine, in Brain (PMID 31195005)
- Polychlorinated Biphenyls affects L-ascorbic acid biosynthetic process, in Brain (PMID 31195005)
- [Polychlorinated Biphenyls affects L-ascorbic acid biosynthetic process] which results in decreased abundance of Ascorbic Acid, in Brain (PMID 31195005)
- Polychlorinated Biphenyls affects L-proline betaine biosynthetic process, in Brain (PMID 31195005)
- [Polychlorinated Biphenyls affects L-proline betaine biosynthetic process] which results in decreased abundance of stachydrine, in Brain (PMID 31195005)
- [Polychlorinated Biphenyls co-treated with Phenobarbital] affects lysine biosynthetic process, in Brain (PMID 31195005)
- [[Polychlorinated Biphenyls co-treated with Phenobarbital] affects lysine biosynthetic process] which results in increased abundance of Lysine, in Brain (PMID 31195005)
- Polychlorinated Biphenyls affects ornithine biosynthetic process, in Brain (PMID 31195005)
- [Polychlorinated Biphenyls affects ornithine biosynthetic process] which results in decreased abundance of Ornithine, in Brain (PMID 31195005)
- [Polychlorinated Biphenyls co-treated with Phenobarbital] affects ornithine biosynthetic process, in Brain (PMID 31195005)
- [[Polychlorinated Biphenyls co-treated with Phenobarbital] affects ornithine biosynthetic process] which results in decreased abundance of Ornithine, in Brain (PMID 31195005)
- Polychlorinated Biphenyls affects phosphocreatine biosynthetic process, in Brain (PMID 31195005)
- [Polychlorinated Biphenyls affects phosphocreatine biosynthetic process] which results in decreased abundance of Phosphocreatine, in Brain (PMID 31195005)
- [Polychlorinated Biphenyls co-treated with Phenobarbital] affects proline biosynthetic process, in Brain (PMID 31195005)
- [[Polychlorinated Biphenyls co-treated with Phenobarbital] affects proline biosynthetic process] which results in decreased abundance of Proline, in Brain (PMID 31195005)
- Polychlorinated Biphenyls affects putrescine biosynthetic process, in Brain (PMID 31195005)
- [Polychlorinated Biphenyls affects putrescine biosynthetic process] which results in decreased abundance of Putrescine, in Brain (PMID 31195005)
- Polychlorinated Biphenyls affects uracil biosynthetic process, in Brain (PMID 31195005)
- [Polychlorinated Biphenyls affects uracil biosynthetic process] which results in decreased abundance of Uracil, in Brain (PMID 31195005)
- [Polychlorinated Biphenyls co-treated with Phenobarbital] affects uracil biosynthetic process, in Brain (PMID 31195005)
- [[Polychlorinated Biphenyls co-treated with Phenobarbital] affects uracil biosynthetic process] which results in decreased abundance of Uracil, in Brain (PMID 31195005)
- Polychlorinated Biphenyls affects urate biosynthetic process, in Brain (PMID 31195005)
- [Polychlorinated Biphenyls affects urate biosynthetic process] which results in increased abundance of Uric Acid, in Brain (PMID 31195005)
- [Polychlorinated Biphenyls co-treated with Phenobarbital] affects urate biosynthetic process, in Brain (PMID 31195005)
- [[Polychlorinated Biphenyls co-treated with Phenobarbital] affects urate biosynthetic process] which results in increased abundance of Uric Acid, in Brain (PMID 31195005)
- Polychlorinated Biphenyls affects urea cycle, in Brain (PMID 31195005)
- [Polychlorinated Biphenyls affects urea cycle] which results in decreased abundance of Urea, in Brain (PMID 31195005)
- [Polychlorinated Biphenyls co-treated with Phenobarbital] affects urea cycle, in Brain (PMID 31195005)
- [[Polychlorinated Biphenyls co-treated with Phenobarbital] affects urea cycle] which results in decreased abundance of Urea, in Brain (PMID 31195005)
- Polychlorinated Biphenyls affects uridine biosynthetic process, in Brain (PMID 31195005)
- [Polychlorinated Biphenyls affects uridine biosynthetic process] which results in decreased abundance of Uridine, in Brain (PMID 31195005)
- [Polychlorinated Biphenyls co-treated with Phenobarbital] affects uridine biosynthetic process, in Brain (PMID 31195005)
- [[Polychlorinated Biphenyls co-treated with Phenobarbital] affects uridine biosynthetic process] which results in decreased abundance of Uridine, in Brain (PMID 31195005)
